# Fatty acid binding protein family
Organism: Homo sapiens
Source: HGNC, mainclass

Members (16):
1. CRABP1, CRABP2, FABP1, FABP12, FABP2, FABP3, FABP4, FABP5, FABP6, FABP7, FABP9, PMP2, RBP1, RBP2, RBP5, RBP7